MNXR167102: reaction in the MetaNetX namespace

Reaction: 1-hexadecanoyl-sn-glycero-3-phospho-(1D-myo-inositol) + hexadecanoyl-CoA = 1,2-dihexadecanoyl-sn-glycero-3-phospho-(1D-myo-inositol) + CoA
Mass and charge balanced.
Compounds:
- 1-hexadecanoyl-sn-glycero-3-phospho-(1D-myo-inositol) (MNXM1104719; chebi:72833), C25H48O12P, charge -1, SMILES CCCCCCCCCCCCCCCC(=O)OC[C@@H](O)COP(=O)([O-])O[C@@H]1[C@H](O)[C@H](O)[C@@H](O)[C@H](O)[C@H]1O
- hexadecanoyl-CoA (MNXM1106160; chebi:57379), C37H62N7O17P3S, charge -4, SMILES CCCCCCCCCCCCCCCC(=O)SCCNC(=O)CCNC(=O)[C@H](O)C(C)(C)COP(=O)([O-])OP(=O)([O-])OC[C@H]1O[C@@H](N2C=NC3=C2N=CN=C3N)[C@H](O)[C@@H]1OP(=O)([O-])[O-]
- 1,2-dihexadecanoyl-sn-glycero-3-phospho-(1D-myo-inositol) (MNXM1370750; chebi:72835), C41H78O13P, charge -1, SMILES CCCCCCCCCCCCCCCC(=O)OC[C@H](COP(=O)([O-])O[C@@H]1[C@H](O)[C@H](O)[C@@H](O)[C@H](O)[C@H]1O)OC(=O)CCCCCCCCCCCCCCC
- CoA (MNXM727276; chebi:57287), C21H32N7O16P3S, charge -4, SMILES CC(C)(COP(=O)([O-])OP(=O)([O-])OC[C@H]1O[C@@H](N2C=NC3=C2N=CN=C3N)[C@H](O)[C@@H]1OP(=O)([O-])[O-])[C@@H](O)C(=O)NCCC(=O)NCCS

The same reaction in each source database:
- Rhea 35871: 1-hexadecanoyl-sn-glycero-3-phospho-(1D-myo-inositol) + hexadecanoyl-CoA = 1,2-dihexadecanoyl-sn-glycero-3-phospho-(1D-myo-inositol) + CoA
